Organism: Homo sapiens
Source: OmniPath curated lncRNA targets

Targets, direction not stated (1):
- BAZ2A (bromodomain adjacent to zinc finger domain 2A): lncrnadb; PMID 16678107

lncRNA: pRNA
